Biotransformation rule bt0195: substituted Sulfinate -> Sulfite + RH (EAWAG-BBD)

Aerobic Likelihood: Neutral
EAWAG-BBD Reaction(s):
- 2'-Hydroxybiphenyl-2-sulfinate (Oc1ccccc1-c1ccccc1S([O-])=O) + H2O => 2-Hydroxybiphenyl (Oc1ccccc1-c1ccccc1) + HSO3-; catalysed by 2'-hydroxybiphenyl-2-sulfinate desulfinase (EC 3.13.1.3); reference: Gray KA, Pogrebinsky OS, Mrachko GT, Xi L, Monticello DJ, Squires CH. Nat Biotechnol (1996) 14(13): 1705-9.
- (Z)-2-(2-Hydroxyphenyl)ethenesulfinate (Oc1ccccc1\C=C/S([O-])=O) + H2O => o-Hydroxystyrene (Oc1ccccc1C=C) + HSO3-; catalysed by 2'-hydroxybiphenyl-2-sulfinate desulfinase (EC 3.13.1.3); reference: Konishi J, Maruhashi K. Appl Microbiol Biotechnol (2003) 62(4): 356-61.
- 3-Sulfinopropionate-CoA (CC(C)(COP([O-])(=O)OP([O-])(=O)OCC1OC(C(O)C1OP([O-])([O-])=O)n1cnc2c(N)ncnc12)C(O)C(=O)NCCC(=O)NCCSC(=O)CCS([O-])=O) + H2O => Propanoyl-CoA (CCC(=O)SCCNC(=O)CCNC(=O)C(O)C(C)(C)COP(O)(=O)OP(O)(=O)OCC1OC(C(O)C1OP(O)(O)=O)n1cnc2c(N)ncnc12) + HSO3-; catalysed by 3-sulfinopropionate-CoA desulfinase (EC 3.13.1.-); reference: Wubbeler JH, Bruland N, Kretschmer K, Steinbuchel A. Appl Environ Microbiol (2008) 74(13): 4028-35.
Comments:
Rule excludes sulfonate and thioamide S,S-dioxide substrates.
Enzymes whose known reactions match this rule in silico (enviLink): 3-sulfinopropionate-CoA desulfinase (EC 3.13.1.-); 2'-hydroxybiphenyl-2-sulfinate desulfinase (EC 3.13.1.3); 3-sulfinopropanoyl-CoA desulfinase (EC 3.13.1.4); aspartate 4-decarboxylase (EC 4.1.1.12).